# Fosigotifator sodium tromethamine (USAN)
KEGG drug D13119

Properties:
Formula: C25H26Cl2F2N2O9P. C4H11NO3. Na
Exact mass: 781.1358
Mol weight: 782.48

Efficacy:
Antidepressant, Neurodegenerative diseases agent, eIF2B activator

Classification:
Target-based classification of drugs > Not elsewhere classified > Genetic information processing > Translation factor > EIF2B

Comment:
Treatment of vanishing white matter disease, amyotrophic lateral sclerosis and major depressive disorder
Chemical structure group: DG03349

Cross-references:
PubChem: 513131723
